Neurovascular Impairment and Therapeutic Strategies in Diabetic Retinopathy
Neurovascular Impairment and Therapeutic Strategies in Diabetic Retinopathy. Toshiyuki Oshitari. Int J Environ Res Public Health. 2022 Jan;19(1):439. PMC8744686, F4

Hypothetic scheme for both RAGE-dependent and RAGE-independent cellular signaling pathways. The AGE-RAGE-dependent signaling pathways activate various cellular downstream pathways including the NADPH–NF–κB axis and the Ras–MAPK axis, which result in inflammatory reactions []. The Ras–ERK1/2 axis is also involved in the inflammatory reactions. The Ras-c-Jun N-terminal kinase (JNK) axis is associated with apoptotic cell death. The RAGE-independent pathway is involved in the BM thickening by disturbing the ECM protein turn-over rate [,]. The AGEs upregulate the CCAAT-enhancer-binding protein homologous protein (CHOP) levels and induce endoplasmic reticulum (ER) stress-related cell death in retinal pericytes []. In addition, AGEs, and Amadori products become the source of the ROS. Raf: rapidly accelerated fibrosarcoma; Rac1: PAS-related C3 botulinus toxin substrate 1; MEK1/2: MAPK ERK kinase 1/2; MKK4/7: mitogen-activated protein kinase 4/7; MAPK: mitogen-activated protein kinase; PERK: protein kinase-like ER eukaryotic initiation factor-2 alpha kinase; IRE1: inositol-requiring ER-to-nucleus signaling protein 1; ATF4, 6: activating transcription factor-4, -6; Ac: acetylation.

Automatic matches of the figure's words to Homo sapiens gene names (unchecked): ATF6, ATF4, RAC1
